SKI: pathway-derived functional interactions
Reactome functional interaction network. Organism: Homo sapiens.

SKI acts on [catalysis, same complex, shared input] RPS27A, UBA52, UBB, UBC.
SKI inhibits (-) [inhibition, same complex, shared input] SMAD2, SMAD3, SMAD4.
SKI inhibits (-) and is acted on by [activation, inhibition] CITED1, CREBBP, EP300.
SKI is acted on by [activation, same complex, shared input] MYB.
SKI is functionally linked, without direction, to [same complex, shared input] NCOR1, NCOR2, SMAD1, SMAD5, SMAD9.
SKI is functionally linked, without direction, to [same complex] HDAC1, HDAC2, RBBP4, RBBP7, SAP18, SAP30, SIN3A, SIN3B, TRIM28.